MNXR198968: Feruloyl coenzyme A synthetase AMP forming

Reaction: diphosphate + feruloyl-CoA + AMP = 4 H(+) + ATP + (E)-ferulate + CoA
Mass and charge balanced.
EC numbers: 6.2.1.12 (4-coumarate--CoA ligase); 6.2.1.34 (trans-feruloyl-CoA synthase)

The same reaction in each source database:
- BiGG FERULCOAS (Feruloyl coenzyme A synthetase AMP forming): AMP C10H12N5O7P + Diphosphate + Feruloyl-CoA = ATP C10H12N5O13P3 + Coenzyme A + Ferulate
- SABIO-RK 2167: ATP + Coenzyme A + Ferulate = Diphosphate + AMP + Feruloyl-CoA
